One subsystem of Feist2007_EcMetabol_flux2 (BioModels MODEL3023641273), a genome-scale metabolic model of Escherichia coli: 6 reactions and 8 genes.

- Glycolaldehyde + H2O + NAD+ → Glycolate + 2 H + Nicotinamide adenine dinucleotide reduced in the cytosol. Glycolaldehyde dehydrogenase (EC 1.2.1.21), encoded by aldA [b1415].
- 10 Formyltetrahydrofolate + H2O → Formate + H + 5 6 7 8 Tetrahydrofolate in the cytosol. formyltetrahydrofolate deformylase (EC 3.5.1.10), encoded by purU [b1232].
- Glycine + NAD+ + 5 6 7 8 Tetrahydrofolate → CO2 + 5 10 Methylenetetrahydrofolate + Nicotinamide adenine dinucleotide reduced + Ammonium in the cytosol. Glycine Cleavage System (EC 1.4.4.2, 1.8.1.4, 2.1.2.10), encoded by gcvH [b2904] and gcvP [b2903] and gcvT [b2905] and lpd [b0116].
- 5 10 Methylenetetrahydrofolate + NADP+ ⇌ 5 10 Methenyltetrahydrofolate + Nicotinamide adenine dinucleotide phosphate reduced in the cytosol. methylenetetrahydrofolate dehydrogenase NADP (EC 1.5.1.5), encoded by folD [b0529].
- H2O + 5 10 Methenyltetrahydrofolate ⇌ 10 Formyltetrahydrofolate + H in the cytosol. methenyltetrahydrofolate cyclohydrolase (EC 3.5.4.9), encoded by folD [b0529].
- 2 H + 5 10 Methylenetetrahydrofolate + Nicotinamide adenine dinucleotide reduced → 5 Methyltetrahydrofolate + NAD+ in the cytosol. 5 10 methylenetetrahydrofolate reductase NADH (EC 1.5.1.20), encoded by metF [b3941].

Subsystem: Folate Metabolism